# (S)-Reticuline
KEGG compound C02105
Also called: (+)-Reticuline

Properties:
Formula: C19H23NO4
Exact mass: 329.1627
Mol weight: 329.39

Reactions:
(S)-Reticuline + Oxygen <=> (S)-Scoulerine + Hydrogen peroxide (R03831, EC 1.21.3.3)
S-Adenosyl-L-methionine + 3'-Hydroxy-N-methyl-(S)-coclaurine <=> S-Adenosyl-L-homocysteine + (S)-Reticuline + H+ (R03832, EC 2.1.1.116)
(S)-Reticuline + [Reduced NADPH---hemoprotein reductase] + Oxygen <=> 1,2-Dehydroreticuline + [Oxidized NADPH---hemoprotein reductase] + 2 H2O (R03833, EC 1.14.19.54)
S-Adenosyl-L-methionine + (S)-Norreticuline <=> S-Adenosyl-L-homocysteine + (S)-Reticuline (R05211, EC 2.1.1.115)
(S)-Reticuline <=> (S)-Isoboldine (R08460)
(S)-Reticuline + S-Adenosyl-L-methionine <=> Laudanine + S-Adenosyl-L-homocysteine (R08787, EC 2.1.1.291)
(S)-Reticuline + [Reduced NADPH---hemoprotein reductase] + Oxygen <=> (S)-Corytuberine + [Oxidized NADPH---hemoprotein reductase] + 2 H2O (R08790, EC 1.14.19.51, 1.14.21.-)
(S)-Reticuline + S-Adenosyl-L-methionine <=> (S)-Laudanine + S-Adenosyl-L-homocysteine (R10605, EC 2.1.1.291)
S-Adenosyl-L-methionine + (S)-Reticuline <=> S-Adenosyl-L-homocysteine + (S)-Tembetarine (R11595, EC 2.1.1.337)

Pathways:
Isoquinoline alkaloid biosynthesis (map00950)
Biosynthesis of alkaloids derived from shikimate pathway (map01063)
Metabolic pathways (map01100)
Biosynthesis of secondary metabolites (map01110)

Modules:
Reticuline biosynthesis, dopamine + 4HPAA => (S)-reticuline (M00943)
Morphine biosynthesis, (S)-reticuline => morphine (M00944)
Sanguinarine biosynthesis, (S)-reticuline => sanguinarine (M00945)
Noscapine biosynthesis, (S)-reticuline => noscapine (M00946)

Classification:
Phytochemical compounds > Alkaloids > Alkaloids derived from tyrosine > Isoquinoline alkaloids
Secondary metabolites in pathway maps [br08011.html] > Biosynthetic pathways and modules of secondary metabolites

Cross-references:
CAS: 485-19-8
PubChem: 5187
ChEBI: 16718
KNApSAcK: C00001910
PDB-CCD: REN[PDBj]
J-GLOBAL: J12.961E
